Pathway figure: Schematic diagram of the role of IL-33 in the regulation of the biological behavior of glioma cells
Paper: IL-33 enhances glioma cell migration and invasion by upregulation of MMP2 and MMP9 via the ST2-NF-κB pathway. Jian-Fei Zhang, et al. Oncol Rep. 2017 Oct;38(4):2033-2042. PMC5652951, F8
Possible Homo sapiens genes, matched automatically to the figure's text: IL33, ST2, MMP2, MMP9

Caption: Schematic diagram of the role of IL-33 in the regulation of the biological behavior of glioma cells. IL-33 stimulates MMP2/MMP9 expression via the NF-κB signaling pathway, and enhances cell migration and invasion.
